A lipid-related gene of Homo sapiens (LIPID MAPS Proteome Database).

EC Number: 3.1.3.25
Summary: This gene encodes an enyzme that dephosphorylates myo-inositol monophosphate to generate free myo-inositol, a precursor of phosphatidylinositol, and is therefore an important modulator of intracellular signal transduction via the production of the second messengers myoinositol 1,4,5-trisphosphate and diacylglycerol. This enzyme can also use myo-inositol-1,3-diphosphate, myo-inositol-1,4-diphosphate, scyllo-inositol-phosphate, glucose-1-phosphate, glucose-6-phosphate, fructose-1-phosphate, beta-glycerophosphate, and 2'-AMP as substrates. This enzyme shows magnesium-dependent phosphatase activity and is inhibited by therapeutic concentrations of lithium. Inhibition of inositol monophosphate hydroylosis and subsequent depletion of inositol for phosphatidylinositol synthesis may explain the anti-manic and anti-depressive effects of lithium administered to treat bipolar disorder. Alternative splicing results in multiple transcript variants encoding distinct isoforms. A pseudogene of this gene is also present on chromosome 8q21.13. [provided by RefSeq, Nov 2009]
Biophysicochemical Properties: Kinetic parameters: KM=42 uM for D-myo-inositol 1-phosphate ; KM=62 uM for L-myo-inositol 1-phosphate ; pH dependence: Optimum pH is 7.0-7.5. ;
Catalytic Activity: Alpha-D-galactose 1-phosphate + H(2)O = D- galactose + phosphate.
Catalytic Activity: Myo-inositol phosphate + H(2)O = myo-inositol + phosphate. {ECO
Cofactor: Name=Mg(2+); Xref=ChEBI
Enzyme Regulation: Activity with myo-inositol monophosphate and D- galactose 1-phosphate is inhibited by Li(+), Ca(2+) and Mn(2+), but also by Mg(2+) at concentrations above 3 mM. {ECO
Function: Responsible for the provision of inositol required for synthesis of phosphatidylinositol and polyphosphoinositides and has been implicated as the pharmacological target for lithium action in brain. Has broad substrate specificity and can use myo- inositol monophosphates, myo-inositol 1,3-diphosphate, myo- inositol 1,4-diphosphate, scyllo-inositol-phosphate, D-galactose 1-phosphate, glucose-1-phosphate, glucose-6-phosphate, fructose-1- phosphate, beta-glycerophosphate, and 2'-AMP as substrates. {ECO
Pathway: Polyol metabolism; myo-inositol biosynthesis; myo- inositol from D-glucose 6-phosphate: step 2/2.
Similarity: Belongs to the inositol monophosphatase family.
Subcellular Location: Cytoplasm .
Subunit: Homodimer. {ECO
BioCyc pathways: D-myo-inositol (1,4,5)-trisphosphate degradation
Reactome pathways: Synthesis of IP2, IP, and Ins in the cytosol
GO function: identical protein binding (IPI); inositol monophosphate 1-phosphatase activity (IMP); inositol monophosphate 3-phosphatase activity (IEA); inositol monophosphate 4-phosphatase activity (IEA); inositol monophosphate phosphatase activity (IDA); lithium ion binding (IDA); magnesium ion binding (IDA); manganese ion binding (IDA); protein homodimerization activity (IDA)
GO process: inositol biosynthetic process (IEA); inositol phosphate dephosphorylation (IDA); inositol phosphate metabolic process (TAS); phosphate-containing compound metabolic process (IMP); phosphatidylinositol biosynthetic process (IMP); phosphatidylinositol phosphorylation (IEA); signal transduction (IMP); small molecule metabolic process (TAS)
GO component: cytoplasm (IDA); cytosol (TAS); extracellular vesicular exosome (IDA)
Domains: Inositol monophosphatase, Lithium-sensitive; Inositol monophosphatase, conserved site; Inositol monophosphatase, metal-binding site; Inositol_monophosphatase

Name of this entry: IMPA1, inositol(myo)-1(or 4)-monophosphatase 1 (Homo sapiens).